Target: TMEM14C
Organism: Homo sapiens
Identifier: Q9P0S9
Protein name: Transmembrane protein 14C

Regulation collected from pathway and interaction resources:
1. AR (Androgen receptor) regulates transcription of TMEM14C [HTRIdb; PMID 20610535]

Intercellular roles and location: intracellular, transmembrane